A KEGG ortholog group

## Reactions catalysed
  4-Isopropylbenzaldehyde + NAD+ + H2O <=> p-Cumate + NADH + H+ (R05235)

## Pathways
  Xylene degradation (map00622)
  Metabolic pathways (map01100)
  Microbial metabolism in diverse environments (map01120)
  Degradation of aromatic compounds (map01220)

## Modules
  Cymene degradation, p-cymene => p-cumate (M00419)

The ortholog described above: p-cumic aldehyde dehydrogenase
KEGG ortholog K10618
Symbol: cymC

## References
  Eaton RW. p-Cymene catabolic pathway in Pseudomonas putida F1: cloning and characterization of DNA encoding conversion of p-cymene to p-cumate. J Bacteriol 179:3171-80 (1997) PMID:9150211
